Cyproterone Acetate
Homo sapiens, Comparative Toxicogenomics Database, MeSH D017373

Cyproterone Acetate results in decreased expression of protein:
- FSHB, LHB (PMID 11994349)
- KLK2, KLK3 (PMID 10687981)

Cyproterone Acetate affects the expression of protein:
- APOA1, APOA2 (PMID 16323982)

Cyproterone Acetate results in decreased activity of protein:
- AR (PMID 15084347)
- CYP1A1 (PMID 34181028)

Cyproterone Acetate results in increased expression of mRNA:
- AR (PMID 15994225)
- CYP3A4 (PMID 12505310)

Cyproterone Acetate affects the localization of protein:
- AR (PMID 17505938)

Cyproterone Acetate binds to protein:
- AR (PMID 14751673)

Cyproterone Acetate results in decreased expression of mRNA:
- AR (PMID 17505938)

Interactions in context:
- Cyproterone Acetate inhibits the reaction [[Dexamethasone co-treated with Rosiglitazone co-treated with 1-Methyl-3-isobutylxanthine co-treated with INS protein] results in increased expression of and results in increased secretion of ADIPOQ protein] (PMID 29782964)
- AR protein mutant form results in increased susceptibility to Cyproterone Acetate (PMID 27473015)
- [AR protein mutant form results in increased susceptibility to Cyproterone Acetate] which results in increased activity of AR protein mutant form (PMID 27473015)
- Cyproterone Acetate binds to and affects the folding of AR protein (PMID 28751236)
- [Cyproterone Acetate binds to and affects the folding of AR protein] affects the reaction [AR protein modified form binds to NFKBIB protein modified form] (PMID 28751236)
- [Cyproterone Acetate binds to and affects the folding of AR protein] affects the reaction [AR protein modified form binds to NR0B1 protein modified form] (PMID 28751236)
- [Cyproterone Acetate binds to and affects the folding of AR protein] inhibits the reaction [AR protein modified form binds to HELZ2 protein modified form] (PMID 28751236)
- [Cyproterone Acetate binds to and affects the folding of AR protein] inhibits the reaction [AR protein modified form binds to MEN1 protein modified form] (PMID 28751236)
- [Cyproterone Acetate binds to and affects the folding of AR protein] inhibits the reaction [AR protein modified form binds to NCOR1 protein modified form] (PMID 28751236)
- [Cyproterone Acetate binds to and affects the folding of AR protein] inhibits the reaction [AR protein modified form binds to NRIP1 protein modified form] (PMID 28751236)
- [Cyproterone Acetate binds to and affects the folding of AR protein] inhibits the reaction [AR protein modified form binds to PELP1 protein modified form] (PMID 28751236)
- [Cyproterone Acetate binds to and affects the folding of AR protein] inhibits the reaction [AR protein modified form binds to PGR protein modified form] (PMID 28751236)
- [Cyproterone Acetate binds to and affects the folding of AR protein] inhibits the reaction [AR protein modified form binds to PPRC1 protein modified form] (PMID 28751236)
- [Cyproterone Acetate binds to and affects the folding of AR protein] inhibits the reaction [AR protein modified form binds to TGFB1I1 protein modified form] (PMID 28751236)
- [Cyproterone Acetate binds to and affects the folding of AR protein] inhibits the reaction [AR protein modified form binds to TRERF1 protein modified form] (PMID 28751236)
- [Cyproterone Acetate binds to and affects the folding of AR protein] inhibits the reaction [AR protein modified form binds to UBE3A protein modified form] (PMID 28751236)
- [Cyproterone Acetate binds to and affects the folding of AR protein] promotes the reaction [AR protein modified form binds to AR protein modified form] (PMID 28751236)
- [Cyproterone Acetate binds to and affects the folding of AR protein] promotes the reaction [AR protein modified form binds to BLOC1S1 protein modified form] (PMID 28751236)
- [Cyproterone Acetate binds to and affects the folding of AR protein] promotes the reaction [AR protein modified form binds to BRD8 protein modified form] (PMID 28751236)
- [Cyproterone Acetate binds to and affects the folding of AR protein] promotes the reaction [AR protein modified form binds to CHD9 protein modified form] (PMID 28751236)
- [Cyproterone Acetate binds to and affects the folding of AR protein] promotes the reaction [AR protein modified form binds to CNOT1 protein modified form] (PMID 28751236)
- [Cyproterone Acetate binds to and affects the folding of AR protein] promotes the reaction [AR protein modified form binds to CREBBP protein modified form] (PMID 28751236)
- [Cyproterone Acetate binds to and affects the folding of AR protein] promotes the reaction [AR protein modified form binds to DHX30 protein modified form] (PMID 28751236)
- [Cyproterone Acetate binds to and affects the folding of AR protein] promotes the reaction [AR protein modified form binds to EP300 protein modified form] (PMID 28751236)
- [Cyproterone Acetate binds to and affects the folding of AR protein] promotes the reaction [AR protein modified form binds to GNAQ protein modified form] (PMID 28751236)
- [Cyproterone Acetate binds to and affects the folding of AR protein] promotes the reaction [AR protein modified form binds to ITGB3BP protein modified form] (PMID 28751236)
- [Cyproterone Acetate binds to and affects the folding of AR protein] promotes the reaction [AR protein modified form binds to KIF11 protein modified form] (PMID 28751236)
- [Cyproterone Acetate binds to and affects the folding of AR protein] promotes the reaction [AR protein modified form binds to MED1 protein modified form] (PMID 28751236)
- [Cyproterone Acetate binds to and affects the folding of AR protein] promotes the reaction [AR protein modified form binds to MTA1 protein modified form] (PMID 28751236)
- [Cyproterone Acetate binds to and affects the folding of AR protein] promotes the reaction [AR protein modified form binds to NCOA2 protein modified form] (PMID 28751236)
- [Cyproterone Acetate binds to and affects the folding of AR protein] promotes the reaction [AR protein modified form binds to NCOA3 protein modified form] (PMID 28751236)
- [Cyproterone Acetate binds to and affects the folding of AR protein] promotes the reaction [AR protein modified form binds to NR0B2 protein modified form] (PMID 28751236)
- [Cyproterone Acetate binds to and affects the folding of AR protein] promotes the reaction [AR protein modified form binds to NRBF2 protein modified form] (PMID 28751236)
- [Cyproterone Acetate binds to and affects the folding of AR protein] promotes the reaction [AR protein modified form binds to PNRC2 protein modified form] (PMID 28751236)
- [Cyproterone Acetate binds to and affects the folding of AR protein] promotes the reaction [AR protein modified form binds to PRAME protein modified form] (PMID 28751236)
- Cyproterone Acetate binds to and results in decreased activity of AR protein (PMID 15483189, 17505938)
- Cyproterone Acetate binds to and results in increased activity of AR protein (PMID 15336702, 17804755)
- [Cyproterone Acetate binds to AR protein] promotes the reaction [CREBBP protein binds to KLK3 enhancer] (PMID 15308689)
- [Cyproterone Acetate binds to AR protein] promotes the reaction [CREBBP protein binds to KLK3 promoter] (PMID 15308689)
- [Cyproterone Acetate binds to AR protein] promotes the reaction [NCOA2 protein binds to KLK3 enhancer] (PMID 15308689)
- [Cyproterone Acetate binds to AR protein] promotes the reaction [NCOA2 protein binds to KLK3 promoter] (PMID 15308689)
- [Cyproterone Acetate binds to AR protein] promotes the reaction [NCOR1 protein binds to KLK3 promoter] (PMID 15308689)
- [Cyproterone Acetate binds to AR protein] which binds to KLK3 enhancer (PMID 15308689)
- [Cyproterone Acetate binds to AR protein] which binds to KLK3 promoter (PMID 15308689)
- Cyproterone Acetate inhibits the reaction [[6-fluorotestosterone co-treated with Norgestrel] binds to and results in increased activity of AR protein] (PMID 33049310)
- Cyproterone Acetate inhibits the reaction [Cadmium Chloride results in decreased expression of AR protein] (PMID 11751618)
- Cyproterone Acetate inhibits the reaction [Dihydrotestosterone binds to and results in increased activity of AR protein] (PMID 15483189)
- Cyproterone Acetate inhibits the reaction [[Dihydrotestosterone binds to and results in increased activity of AR protein] which results in increased expression of KLK3 protein] (PMID 15336702)
- Cyproterone Acetate inhibits the reaction [Dihydrotestosterone results in increased activity of AR protein] (PMID 15110108)
- Cyproterone Acetate inhibits the reaction [[Metribolone binds to and results in increased activity of AR protein] which results in increased expression of KLK3 protein] (PMID 15336702)
- Cyproterone Acetate inhibits the reaction [Metribolone results in increased activity of AR protein] (PMID 10053169, 18324785)
- Cyproterone Acetate promotes the reaction [Metribolone results in increased expression of AR mRNA] (PMID 15994225)
- NCOA1 protein results in increased activity of [Cyproterone Acetate binds to AR protein] (PMID 17804755)
- PA2G4 protein inhibits the reaction [Cyproterone Acetate promotes the reaction [Metribolone results in increased expression of AR mRNA]] (PMID 15994225)
- PA2G4 protein inhibits the reaction [Cyproterone Acetate results in increased expression of AR mRNA] (PMID 15994225)
- [Ethinyl Estradiol co-treated with Cyproterone Acetate] results in increased expression of CCR1 protein (PMID 10770211)
- [Ethinyl Estradiol co-treated with Cyproterone Acetate] results in increased expression of CCR5 protein (PMID 10770211)
- [Ethinyl Estradiol co-treated with Cyproterone Acetate] results in increased expression of CRP protein (PMID 14557435)
- [Ethinyl Estradiol co-treated with Cyproterone Acetate] results in increased expression of CXCR3 protein (PMID 10770211)
- Cyproterone Acetate binds to and results in increased activity of ESR1 protein (PMID 33049310)
- Cyproterone Acetate binds to and results in increased activity of ESR2 protein (PMID 33049310)
- [Cyproterone Acetate co-treated with Rosiglitazone co-treated with 1-Methyl-3-isobutylxanthine co-treated with INS protein] results in increased expression of FABP4 protein (PMID 29782964)
- Cyproterone Acetate inhibits the reaction [[Dexamethasone co-treated with Rosiglitazone co-treated with 1-Methyl-3-isobutylxanthine co-treated with INS protein] results in increased expression of FABP4 protein] (PMID 29782964)
- [Ethinyl Estradiol co-treated with Cyproterone Acetate] results in decreased expression of FSHB protein (PMID 16002536)
- Cyproterone Acetate inhibits the reaction [Testosterone results in increased expression of GREB1 mRNA] (PMID 16496412)
- [Ethinyl Estradiol co-treated with Cyproterone Acetate] results in decreased expression of IGF1 protein (PMID 16002536)
- [Cyproterone Acetate co-treated with Estradiol] results in decreased expression of KLK2 protein (PMID 10687981)
- [Cyproterone Acetate co-treated with Ethinyl Estradiol] results in decreased expression of KLK2 protein (PMID 10687981)
- [Cyproterone Acetate co-treated with Estradiol] results in decreased expression of KLK3 protein (PMID 10687981)
- [Cyproterone Acetate co-treated with Ethinyl Estradiol] results in decreased expression of KLK3 protein (PMID 10687981)
- [Ethinyl Estradiol co-treated with Cyproterone Acetate] results in decreased expression of LHB protein (PMID 16002536)
- Cyproterone Acetate binds to and results in increased activity of NR1I2 protein (PMID 33049310)
- Cyproterone Acetate binds to and results in increased activity of PGR protein (PMID 20599585)
- Cyproterone Acetate binds to and results in increased activity of PPARG protein (PMID 33049310)
- [Cyproterone Acetate co-treated with Ethinyl Estradiol] results in decreased expression of PRL protein (PMID 3157511)
- [Ethinyl Estradiol co-treated with Cyproterone Acetate] results in decreased expression of TFRC protein (PMID 16002536)

Effects on cell and tissue processes:
- Cyproterone Acetate results in decreased cell population proliferation, in Prostate, Cell Line, Tumor (PMID 7855976)
- [Cyproterone Acetate co-treated with Rosiglitazone co-treated with 1-Methyl-3-isobutylxanthine co-treated with INS protein] results in increased negative regulation of fat cell differentiation, in Subcutaneous Fat, Stem Cells, Cells, Cultured (PMID 29782964)
- [Cyproterone Acetate co-treated with Rosiglitazone co-treated with 1-Methyl-3-isobutylxanthine co-treated with INS protein] results in increased positive regulation of lipid storage, in Subcutaneous Fat, Stem Cells, Cells, Cultured (PMID 29782964)
- Cyproterone Acetate inhibits the reaction [[Dexamethasone co-treated with Rosiglitazone co-treated with 1-Methyl-3-isobutylxanthine co-treated with INS protein] results in increased positive regulation of lipid storage], in Subcutaneous Fat, Stem Cells, Cells, Cultured (PMID 29782964)
- Cyproterone Acetate affects the reaction [drospirenone results in increased renal sodium excretion], in Plasma (PMID 1890155)
- Cyproterone Acetate results in decreased spermatogenesis, in Spermatozoa (PMID 6205409)
